BCL2A1: pathway-derived functional interactions
Reactome functional interaction network. Organism: Homo sapiens.

- BCL2A1 is acted on by [activation, expression control] NFKB1.
- BCL2A1 is acted on by [activation] RELA.
- BCL2A1 is acted on by [expression control] CEBPB, EP300, MEF2A, RAD21.
- BCL2A1 is functionally linked, without direction, to [same complex, shared input] BBC3, TP53.
- BCL2A1 is functionally linked, without direction, to [shared input] POU2F2.